Organism: Arabidopsis thaliana
Source: PlantGSEA

Genes (11):
NF-YA2, NF-YA3, MIR169a, NF-YA9, JAZ4, NF-YA8, NF-YA1, AT5G42120, AT4G35080, NF-YA5, NF-YA10

Gene set: BREAKFIELD_PREDICTED_ATH-MIR169F
Predicted targets of ath-miR169f according to Breakfield et al., Genome Research 2011.
Collection: other
